MNXR117874: octanoyl-[GcvH]:protein N-octanoyltransferase

Reaction: a [lipoyl-carrier protein]-L-lysine + a [glycine-cleavage complex H protein] N6-octanoyl-L-lysine = a [lipoyl-carrier protein] N6-octanoyl-L-lysine + [glycine cleavage system lipoyl-carrier protein]-L-lysine
Mass and charge balanced.
Compounds:
- a [lipoyl-carrier protein]-L-lysine (MNXM146358; metacycM:Lipoyl-Protein-L-Lysine), C6H13N2O*2, charge 1, SMILES [*]N[C@@H](CCCC[NH3+])C([*])=O
- a [glycine-cleavage complex H protein] N6-octanoyl-L-lysine (MNXM97429; metacycM:Octanoylated-Gcv-H), C14H26N2O2*2, charge 0, SMILES [*]N[C@@H](CCCCNC(=O)CCCCCCC)C([*])=O
- a [lipoyl-carrier protein] N6-octanoyl-L-lysine (MNXM8958; metacycM:Octanoylated-domains), C14H26N2O2*2, charge 0, SMILES [*]N[C@@H](CCCCNC(=O)CCCCCCC)C([*])=O
- [glycine cleavage system lipoyl-carrier protein]-L-lysine (MNXM97327; metacycM:Gcv-H), C6H13N2O*2, charge 1, SMILES [*]N[C@@H](CCCC[NH3+])C([*])=O
EC numbers: 2.3.1.204 (octanoyl-[GcvH]:protein N-octanoyltransferase)

The same reaction in each source database:
- MetaCyc RXN-13036: a [glycine-cleavage complex H protein] N6-octanoyl-L-lysine + a [lipoyl-carrier protein]-L-lysine => [glycine cleavage system lipoyl-carrier protein]-L-lysine + a [lipoyl-carrier protein] N6-octanoyl-L-lysine
